# PDPK1 (3-phosphoinositide dependent protein kinase 1)

Organism: Homo sapiens
Source: PhosphoSitePlus kinase-substrate dataset
Notation: residue and position, then seven residues on each side, with modifiable residues in lower case

Substrates (26):
- AKT1 (AKT serine/threonine kinase 1): S473 RPHFPQFsysAsGtA in Pkinase_C (in vivo and in vitro); T308 kDGAtMKtFCGtPEy in Pkinase (in vivo and in vitro)
- AKT2 (AKT serine/threonine kinase 2): T309 sDGAtMKtFCGtPEy in Pkinase (in vitro)
- AKT3 (AKT serine/threonine kinase 3): T305 tDAAtMKtFCGtPEy in Pkinase (in vitro)
- EPAS1 (endothelial PAS domain protein 1): T324 VWLETQGtVIYNPRN in PAS_3 (in vitro)
- ITGB3 (integrin subunit beta 3): T779 LyKEAtstFTNItyR in Integrin_b_cyt (in vitro)
- MAP2K1 (mitogen-activated protein kinase kinase 1): S222 LIDsMANsFVGtRSY in Pkinase (in vivo and in vitro)
- MAP2K2 (mitogen-activated protein kinase kinase 2): S226 LIDsMANsFVGtRSY in Pkinase (in vivo and in vitro)
- MAP3K5 (mitogen-activated protein kinase kinase kinase 5): S966 NEYLRsIsLPVPVLV (in vivo)
- PAK1 (p21 (RAC1) activated kinase 1): T423 PEQSkRstMVGtPYW in Pkinase (in vitro)
- PDHA1 (pyruvate dehydrogenase E1 subunit alpha 1): S293 TYRyHGHsMsDPGVs in E1_dh (in vivo)
- PDPK1 (3-phosphoinositide dependent protein kinase 1): S393 MQVSSSSssHsLsAS (in vivo and in vitro); S410 GLPQRSGsNIEQYIH (in vivo and in vitro); S25 VVLCsCPsPSMVRTQ (in vivo and in vitro); S396 SSSSssHsLsASDTG (in vivo and in vitro); S241 skQARANsFVGtAQy in Pkinase (in vivo and in vitro); T513 PEAkNFKtFFVHTPN in PH_3 (in vitro)
- PGK1 (phosphoglycerate kinase 1): T243 IGGGMAFtFLKVLNN in PGK (in vivo and in vitro)
- PIP5K1C (phosphatidylinositol-4-phosphate 5-kinase type 1 gamma): S448 NTVFRKNsSLKSsPS (in vivo and in vitro)
- PKN1 (protein kinase N1): S773 MGyGDRtstFCGtPE in Pkinase (in vitro); T774 GyGDRtstFCGtPEF in Pkinase (in vivo and in vitro)
- PKN2 (protein kinase N2): T816 GyGDRtstFCGtPEF in Pkinase (in vivo)
- PRKACA (protein kinase cAMP-activated catalytic subunit alpha): T198 RVKGRtWtLCGtPEy in Pkinase (in vivo and in vitro)
- PRKCB (protein kinase C beta): T500 WDGVttktFCGtPDy in Pkinase (in vivo)
- PRKCD (protein kinase C delta): T507 FGEsRAstFCGtPDy in Pkinase (in vivo and in vitro)
- PRKCE (protein kinase C epsilon): T566 LNGVTTTtFCGTPDy in Pkinase (in vivo and in vitro)
- PRKCZ (protein kinase C zeta): T410 GPGDtTstFCGtPNy in Pkinase (in vitro); T410 GPGDtTstFCGtPNy in Pkinase (in vivo and in vitro, mouse kinase)
- RPS6KA1 (ribosomal protein S6 kinase A1): S221 DHEKKAysFCGtVEy in Pkinase (in vivo)
- RPS6KB1 (ribosomal protein S6 kinase B1): T412 NQVFLGFtyVAPsVL in Pkinase_C (in vivo and in vitro); T229 HDGTVTHtFCGTIEY in Pkinase (in vitro); S394 TRQtPVDsPDDStLS in Pkinase_C (in vivo); T252 HDGtVtHtFCGtIEY in Pkinase (in vivo and in vitro)
- SGK1 (serum/glucocorticoid regulated kinase 1): T256 EHNSTTStFCGTPEY in Pkinase (in vivo and in vitro)
- SGK2 (serum/glucocorticoid regulated kinase 2): T253 EPEDTtStFCGtPEY in Pkinase (in vitro)
- SGK3 (serum/glucocorticoid regulated kinase family member 3): T320 AIsDTtTtFCGtPEY in Pkinase (in vivo and in vitro)
- SPHK2 (sphingosine kinase 2): S421 sPLHRsVsDLPLPLP (in vitro, mouse kinase); S419 AHsPLHRsVsDLPLP (in vitro, mouse kinase)
